One subsystem of OptFlux repository model iCyp752, a genome-scale metabolic model of an organism that the file does not name: 11 reactions and 56 genes.
The model file names no subsystems; reactions are grouped by the subsystem or pathway that their identifiers have in BiGG, VMH, KEGG or MetaCyc, so a group may be only a fragment of its pathway.

1. succinate dehydrogenase (periplasm), EC 1.3.99.1
   Succinate [cytosol] + Plastoquinone A [periplasm] -> Fumarate [cytosol] + Plastoquinol-9 [periplasm]
   Genes: (PCC8801_1856) and (PCC8801_0395)

2. Mehler reaction, NADPH depedent, EC 1.6.3.2
   H+ + NADPH + 0.5 O2 -> H2O + NADP  (cytosol)
   Genes: PCC8801_0805 and PCC8801_0666

3. cytochrome c oxidase, synechocystis (2 protons), EC 1.9.3.1
   4 H+ [cytosol] + 2 Ferrocytochrome c6 [thylakoid Lumen] + 0.5 O2 [thylakoid Lumen] -> 2 H+ [thylakoid Lumen] + 2 Ferricytochrome c6 [thylakoid Lumen] + H2O [thylakoid Lumen]
   Genes: ((PCC8801_0569 and PCC8801_0568 and PCC8801_0567) and (PCC8801_2013)) or ((PCC8801_0569 and PCC8801_0568 and PCC8801_0567) and (PCC8801_3841))

4. cytochrome b6/f complex, EC 1.10.9.1
   2 H+ [cytosol] + 2 Ferricytochrome c6 [thylakoid Lumen] + Plastoquinol-9 [thylakoid Lumen] -> 4 H+ [thylakoid Lumen] + 2 Ferrocytochrome c6 [thylakoid Lumen] + Plastoquinone A [thylakoid Lumen]
   Genes: (PCC8801_0754 and PCC8801_3538 and PCC8801_0755 and PCC8801_3537 and PCC8801_2013 and PCC8801_0422 and PCC8801_3576) or (PCC8801_0754 and PCC8801_3538 and PCC8801_3537 and PCC8801_2013 and PCC8801_0422 and PCC8801_3576) or (PCC8801_0754 and PCC8801_3538 and PCC8801_3537 and PCC8801_3841 and PCC8801_0422 and PCC8801_3576) or (PCC8801_0754 and PCC8801_3538 and cce_3410 and PCC8801_3537 and PCC8801_3841 and PCC8801_0422 and PCC8801_3576)

5. Cyclic Electron Flow, EC 1.18.1.2
   2 H+ [cytosol] + 2 Reduced ferredoxin [cytosol] + Plastoquinone A [thylakoid Lumen] -> 2 Oxidized ferredoxin [cytosol] + Plastoquinol-9 [thylakoid Lumen]
   Genes: (PCC8801_0537 and PCC8801_2543) or (PCC8801_2779 and PCC8801_2543) or (PCC8801_1205 and PCC8801_2543) or (PCC8801_1796 and PCC8801_2543) or (PCC8801_1059 and PCC8801_2543) or (PCC8801_1057 and PCC8801_2543)

6. cytochrome oxidase bd (plastocianine-8: 2 protons) (lumen)
   0.5 O2 + Plastoquinol-9 -> H2O + Plastoquinone A  (thylakoid Lumen)

7. photosystem II
   2 H+ [cytosol] + H2O [thylakoid Lumen] + Plastoquinone A [thylakoid Lumen] + 2 Photosystem 2 photon [cytosol] -> 2 H+ [thylakoid Lumen] + 0.5 O2 [thylakoid Lumen] + Plastoquinol-9 [thylakoid Lumen]
   Genes: PCC8801_3195 and PCC8801_1209 and PCC8801_3577 and (PCC8801_2016 or PCC8801_3216 or PCC8801_3850 orPCC8801_2016) and PCC8801_3069 and PCC8801_0055 and PCC8801_1960 and PCC8801_4147 and PCC8801_1645 and PCC8801_3277 and PCC8801_0533 and PCC8801_4328 and PCC8801_2531 and PCC8801_3070 and PCC8801_3827 and PCC8801_4309 and PCC8801_3099 and PCC8801_2473

8. cytochrome b6/f complex, EC 1.10.9.1
   2 H+ [cytosol] + 2 Oxidized plastocyanin [thylakoid Lumen] + Plastoquinol-9 [thylakoid Lumen] -> 4 H+ [thylakoid Lumen] + 2 Reduced plastocyanin [thylakoid Lumen] + Plastoquinone A [thylakoid Lumen]
   Genes: (PCC8801_0754 and PCC8801_3538 and PCC8801_0755 and PCC8801_3537 and PCC8801_2240 and PCC8801_0422 and PCC8801_3576) or (PCC8801_0754 and PCC8801_3538 and PCC8801_3537 and PCC8801_2240 and PCC8801_0422 and PCC8801_3576)

9. cytochrome c oxidase, synechocystis (2 protons), EC 1.9.3.1
   4 H+ [cytosol] + 0.5 O2 [thylakoid Lumen] + 2 Reduced plastocyanin [thylakoid Lumen] -> 2 H+ [thylakoid Lumen] + H2O [thylakoid Lumen] + 2 Oxidized plastocyanin [thylakoid Lumen]
   Genes: (PCC8801_0569 and PCC8801_0568 and PCC8801_0567) and (PCC8801_2240)

10. photosystem I (plastocyanin)
   2 Oxidized ferredoxin [cytosol] + 2 Reduced plastocyanin [thylakoid Lumen] + 2 Photosystem 1 photon [cytosol] -> 2 Reduced ferredoxin [cytosol] + 2 Oxidized plastocyanin [thylakoid Lumen]
   Genes: PCC8801_4103 and PCC8801_4104 and PCC8801_1278 and PCC8801_0378 and PCC8801_0131 and PCC8801_3402 and PCC8801_3401 and (PCC8801_3207 or PCC8801_0456) and PCC8801_3982 and PCC8801_0849

11. photosystem I (ferrocytochrome)
   2 Oxidized ferredoxin [cytosol] + 2 Ferrocytochrome c6 [thylakoid Lumen] + 2 Photosystem 1 photon [cytosol] -> 2 Reduced ferredoxin [cytosol] + 2 Ferricytochrome c6 [thylakoid Lumen]
   Genes: PCC8801_4103 and PCC8801_4104 and PCC8801_1278 and PCC8801_0378 and PCC8801_0131 and PCC8801_3402 and PCC8801_3401 and (PCC8801_3207 or PCC8801_0456) and PCC8801_3982 and PCC8801_0849

Genes: PCC8801_0569, PCC8801_0568, PCC8801_0567, PCC8801_2013, PCC8801_3841, PCC8801_2240, PCC8801_0537, PCC8801_2543, PCC8801_2779, PCC8801_1205, PCC8801_1796, PCC8801_1059, PCC8801_1057, PCC8801_1856, PCC8801_0395, PCC8801_0805, PCC8801_0666, PCC8801_0754, PCC8801_3538, PCC8801_0755, PCC8801_3537, PCC8801_0422, PCC8801_3576, cce_3410, PCC8801_3195, PCC8801_1209, PCC8801_3577, PCC8801_2016, PCC8801_3216, PCC8801_3850, orPCC8801_2016, PCC8801_3069, PCC8801_0055, PCC8801_1960, PCC8801_4147, PCC8801_1645, PCC8801_3277, PCC8801_0533, PCC8801_4328, PCC8801_2531, PCC8801_3070, PCC8801_3827, PCC8801_4309, PCC8801_3099, PCC8801_2473, PCC8801_4103, PCC8801_4104, PCC8801_1278, PCC8801_0378, PCC8801_0131, PCC8801_3402, PCC8801_3401, PCC8801_3207, PCC8801_0456, PCC8801_3982, PCC8801_0849

Subsystem: Photosynthesis